licarin A
Mus musculus, Comparative Toxicogenomics Database, MeSH C432503

Interactions in context:
- [licarin A affects the susceptibility to [INS protein co-treated with 1-Methyl-3-isobutylxanthine co-treated with Dexamethasone]] which results in increased expression of ADCY3 mRNA (PMID 29288687)
- [licarin A affects the susceptibility to [INS protein co-treated with 1-Methyl-3-isobutylxanthine co-treated with Dexamethasone]] which results in increased expression of ADCY6 mRNA (PMID 29288687)
- [licarin A affects the susceptibility to [INS protein co-treated with 1-Methyl-3-isobutylxanthine co-treated with Dexamethasone]] which results in increased expression of ADCY8 mRNA (PMID 29288687)
- [licarin A affects the susceptibility to [INS protein co-treated with 1-Methyl-3-isobutylxanthine co-treated with Dexamethasone]] which results in increased expression of ADRB3 mRNA (PMID 29288687)
- [licarin A affects the susceptibility to [INS protein co-treated with 1-Methyl-3-isobutylxanthine co-treated with Dexamethasone]] which results in increased expression of BMP7 mRNA (PMID 29288687)
- [licarin A affects the susceptibility to [INS protein co-treated with 1-Methyl-3-isobutylxanthine co-treated with Dexamethasone]] which results in increased expression of CIDEA mRNA (PMID 29288687)
- [licarin A affects the susceptibility to [INS protein co-treated with 1-Methyl-3-isobutylxanthine co-treated with Dexamethasone]] which results in increased expression of COX2 mRNA (PMID 29288687)
- [licarin A affects the susceptibility to [INS protein co-treated with 1-Methyl-3-isobutylxanthine co-treated with Dexamethasone]] which results in increased expression of COX7A1 mRNA (PMID 29288687)
- [licarin A affects the susceptibility to [INS protein co-treated with 1-Methyl-3-isobutylxanthine co-treated with Dexamethasone]] which results in increased expression of COX8B mRNA (PMID 29288687)
- [licarin A affects the susceptibility to [INS protein co-treated with 1-Methyl-3-isobutylxanthine co-treated with Dexamethasone]] which results in increased expression of DIO2 mRNA (PMID 29288687)
- [licarin A affects the susceptibility to [INS protein co-treated with 1-Methyl-3-isobutylxanthine co-treated with Dexamethasone]] which results in decreased expression of DNM1L mRNA (PMID 29288687)
- [licarin A affects the susceptibility to [INS protein co-treated with 1-Methyl-3-isobutylxanthine co-treated with Dexamethasone]] which results in increased expression of FABP4 mRNA (PMID 29288687)
- licarin A affects the susceptibility to [INS protein co-treated with 1-Methyl-3-isobutylxanthine co-treated with Dexamethasone] (PMID 29288687)
- [licarin A affects the susceptibility to [INS protein co-treated with 1-Methyl-3-isobutylxanthine co-treated with Dexamethasone]] which results in decreased expression of LEP mRNA (PMID 29288687)
- [licarin A affects the susceptibility to [INS protein co-treated with 1-Methyl-3-isobutylxanthine co-treated with Dexamethasone]] which results in decreased expression of PSAT1 mRNA (PMID 29288687)
- [licarin A affects the susceptibility to [INS protein co-treated with 1-Methyl-3-isobutylxanthine co-treated with Dexamethasone]] which results in decreased expression of SERPINA3K mRNA (PMID 29288687)
- [licarin A affects the susceptibility to [INS protein co-treated with 1-Methyl-3-isobutylxanthine co-treated with Dexamethasone]] which results in decreased expression of SLC7A10 mRNA (PMID 29288687)
- [licarin A affects the susceptibility to [INS protein co-treated with 1-Methyl-3-isobutylxanthine co-treated with Dexamethasone]] which results in decreased expression of TCF21 mRNA (PMID 29288687)
- [licarin A affects the susceptibility to [INS protein co-treated with 1-Methyl-3-isobutylxanthine co-treated with Dexamethasone]] which results in increased expression of LIPE mRNA (PMID 29288687)
- [licarin A affects the susceptibility to [INS protein co-treated with 1-Methyl-3-isobutylxanthine co-treated with Dexamethasone]] which results in increased expression of LIPE protein (PMID 29288687)
- [licarin A affects the susceptibility to [INS protein co-treated with 1-Methyl-3-isobutylxanthine co-treated with Dexamethasone]] which results in increased expression of LIPE protein modified form (PMID 29288687)
- [licarin A affects the susceptibility to [INS protein co-treated with 1-Methyl-3-isobutylxanthine co-treated with Dexamethasone]] which results in increased expression of NRF1 mRNA (PMID 29288687)
- [licarin A affects the susceptibility to [INS protein co-treated with 1-Methyl-3-isobutylxanthine co-treated with Dexamethasone]] which results in increased expression of OPA1 mRNA (PMID 29288687)
- [licarin A affects the susceptibility to [INS protein co-treated with 1-Methyl-3-isobutylxanthine co-treated with Dexamethasone]] which results in increased expression of PLIN1 mRNA (PMID 29288687)
- [licarin A affects the susceptibility to [INS protein co-treated with 1-Methyl-3-isobutylxanthine co-treated with Dexamethasone]] which results in increased expression of PLIN1 protein (PMID 29288687)
- [licarin A affects the susceptibility to [INS protein co-treated with 1-Methyl-3-isobutylxanthine co-treated with Dexamethasone]] which results in increased expression of PLIN2 mRNA (PMID 29288687)
- [licarin A affects the susceptibility to [INS protein co-treated with 1-Methyl-3-isobutylxanthine co-treated with Dexamethasone]] which results in increased expression of PLIN4 mRNA (PMID 29288687)
- [licarin A affects the susceptibility to [INS protein co-treated with 1-Methyl-3-isobutylxanthine co-treated with Dexamethasone]] which results in increased expression of PNPLA2 mRNA (PMID 29288687)
- [licarin A affects the susceptibility to [INS protein co-treated with 1-Methyl-3-isobutylxanthine co-treated with Dexamethasone]] which results in increased expression of PNPLA2 protein (PMID 29288687)
- [licarin A affects the susceptibility to [INS protein co-treated with 1-Methyl-3-isobutylxanthine co-treated with Dexamethasone]] which results in increased expression of PPARGC1A mRNA (PMID 29288687)
- [licarin A affects the susceptibility to [INS protein co-treated with 1-Methyl-3-isobutylxanthine co-treated with Dexamethasone]] which results in increased expression of PPARGC1A protein (PMID 29288687)
- [licarin A affects the susceptibility to [INS protein co-treated with 1-Methyl-3-isobutylxanthine co-treated with Dexamethasone]] which results in increased expression of PPARG mRNA (PMID 29288687)
- [licarin A affects the susceptibility to [INS protein co-treated with 1-Methyl-3-isobutylxanthine co-treated with Dexamethasone]] which results in increased expression of PPARG protein (PMID 29288687)
- [licarin A affects the susceptibility to [INS protein co-treated with 1-Methyl-3-isobutylxanthine co-treated with Dexamethasone]] which results in increased expression of PRDM16 mRNA (PMID 29288687)
- [licarin A affects the susceptibility to [INS protein co-treated with 1-Methyl-3-isobutylxanthine co-treated with Dexamethasone]] which results in increased expression of PRDM16 protein (PMID 29288687)
- [licarin A affects the susceptibility to [INS protein co-treated with 1-Methyl-3-isobutylxanthine co-treated with Dexamethasone]] which results in increased expression of SIRT1 protein (PMID 29288687)
- [licarin A affects the susceptibility to [INS protein co-treated with 1-Methyl-3-isobutylxanthine co-treated with Dexamethasone]] which results in increased expression of TBX1 mRNA (PMID 29288687)
- [licarin A affects the susceptibility to [INS protein co-treated with 1-Methyl-3-isobutylxanthine co-treated with Dexamethasone]] which results in increased expression of TFAM mRNA (PMID 29288687)
- [licarin A affects the susceptibility to [INS protein co-treated with 1-Methyl-3-isobutylxanthine co-treated with Dexamethasone]] which results in increased expression of TNFRSF9 mRNA (PMID 29288687)
- [licarin A affects the susceptibility to [INS protein co-treated with 1-Methyl-3-isobutylxanthine co-treated with Dexamethasone]] which results in increased expression of UCP1 mRNA (PMID 29288687)
- [licarin A affects the susceptibility to [INS protein co-treated with 1-Methyl-3-isobutylxanthine co-treated with Dexamethasone]] which results in increased expression of UCP1 protein (PMID 29288687)
- N-(2-(4-bromocinnamylamino)ethyl)-5-isoquinolinesulfonamide inhibits the reaction [[licarin A affects the susceptibility to [INS protein co-treated with 1-Methyl-3-isobutylxanthine co-treated with Dexamethasone]] which results in increased expression of LIPE protein] (PMID 29288687)
- N-(2-(4-bromocinnamylamino)ethyl)-5-isoquinolinesulfonamide inhibits the reaction [[licarin A affects the susceptibility to [INS protein co-treated with 1-Methyl-3-isobutylxanthine co-treated with Dexamethasone]] which results in increased expression of LIPE protein modified form] (PMID 29288687)
- N-(2-(4-bromocinnamylamino)ethyl)-5-isoquinolinesulfonamide inhibits the reaction [[licarin A affects the susceptibility to [INS protein co-treated with 1-Methyl-3-isobutylxanthine co-treated with Dexamethasone]] which results in increased expression of PLIN1 protein] (PMID 29288687)
- N-(2-(4-bromocinnamylamino)ethyl)-5-isoquinolinesulfonamide inhibits the reaction [[licarin A affects the susceptibility to [INS protein co-treated with 1-Methyl-3-isobutylxanthine co-treated with Dexamethasone]] which results in increased expression of PNPLA2 protein] (PMID 29288687)
- N-(2-(4-bromocinnamylamino)ethyl)-5-isoquinolinesulfonamide inhibits the reaction [[licarin A affects the susceptibility to [INS protein co-treated with 1-Methyl-3-isobutylxanthine co-treated with Dexamethasone]] which results in increased expression of PPARGC1A protein] (PMID 29288687)
- N-(2-(4-bromocinnamylamino)ethyl)-5-isoquinolinesulfonamide inhibits the reaction [[licarin A affects the susceptibility to [INS protein co-treated with 1-Methyl-3-isobutylxanthine co-treated with Dexamethasone]] which results in increased expression of UCP1 protein] (PMID 29288687)
- PRKACA protein promotes the reaction [licarin A affects the susceptibility to [INS protein co-treated with 1-Methyl-3-isobutylxanthine co-treated with Dexamethasone]] (PMID 29288687)
- PRKACA protein promotes the reaction [[licarin A affects the susceptibility to [INS protein co-treated with 1-Methyl-3-isobutylxanthine co-treated with Dexamethasone]] which results in increased expression of LIPE protein modified form] (PMID 29288687)
- PRKACA protein promotes the reaction [[licarin A affects the susceptibility to [INS protein co-treated with 1-Methyl-3-isobutylxanthine co-treated with Dexamethasone]] which results in increased expression of PLIN1 protein] (PMID 29288687)
- PRKACA protein promotes the reaction [[licarin A affects the susceptibility to [INS protein co-treated with 1-Methyl-3-isobutylxanthine co-treated with Dexamethasone]] which results in increased expression of PNPLA2 protein] (PMID 29288687)
- PRKACA protein promotes the reaction [[licarin A affects the susceptibility to [INS protein co-treated with 1-Methyl-3-isobutylxanthine co-treated with Dexamethasone]] which results in increased expression of PPARGC1A mRNA] (PMID 29288687)
- PRKACA protein promotes the reaction [[licarin A affects the susceptibility to [INS protein co-treated with 1-Methyl-3-isobutylxanthine co-treated with Dexamethasone]] which results in increased expression of PPARGC1A protein] (PMID 29288687)
- PRKACA protein promotes the reaction [[licarin A affects the susceptibility to [INS protein co-treated with 1-Methyl-3-isobutylxanthine co-treated with Dexamethasone]] which results in increased expression of PRDM16 mRNA] (PMID 29288687)
- PRKACA protein promotes the reaction [[licarin A affects the susceptibility to [INS protein co-treated with 1-Methyl-3-isobutylxanthine co-treated with Dexamethasone]] which results in increased expression of PRDM16 protein] (PMID 29288687)
- PRKACA protein promotes the reaction [[licarin A affects the susceptibility to [INS protein co-treated with 1-Methyl-3-isobutylxanthine co-treated with Dexamethasone]] which results in increased expression of UCP1 mRNA] (PMID 29288687)
- PRKACA protein promotes the reaction [[licarin A affects the susceptibility to [INS protein co-treated with 1-Methyl-3-isobutylxanthine co-treated with Dexamethasone]] which results in increased expression of UCP1 protein] (PMID 29288687)

Effects on cell and tissue processes:
- [licarin A affects the susceptibility to [INS protein co-treated with 1-Methyl-3-isobutylxanthine co-treated with Dexamethasone]] which results in increased activation of protein kinase A activity, in Mesenchymal Stem Cells, Cell Line, Tumor (PMID 29288687)
- N-(2-(4-bromocinnamylamino)ethyl)-5-isoquinolinesulfonamide inhibits the reaction [[licarin A affects the susceptibility to [INS protein co-treated with 1-Methyl-3-isobutylxanthine co-treated with Dexamethasone]] which results in increased activation of protein kinase A activity], in Mesenchymal Stem Cells, Cell Line, Tumor (PMID 29288687)
- [licarin A affects the susceptibility to [INS protein co-treated with 1-Methyl-3-isobutylxanthine co-treated with Dexamethasone]] which results in increased cellular lipid catabolic process, in Mesenchymal Stem Cells, Cell Line, Tumor (PMID 29288687)
- [[licarin A affects the susceptibility to [INS protein co-treated with 1-Methyl-3-isobutylxanthine co-treated with Dexamethasone]] which results in increased cellular lipid catabolic process] which results in increased secretion of Glycerol, in Mesenchymal Stem Cells, Cell Line, Tumor (PMID 29288687)
- [licarin A affects the susceptibility to [INS protein co-treated with 1-Methyl-3-isobutylxanthine co-treated with Dexamethasone]] which results in increased positive regulation of brown fat cell differentiation, in Mesenchymal Stem Cells, Cell Line, Tumor (PMID 29288687)
- [licarin A affects the susceptibility to [INS protein co-treated with 1-Methyl-3-isobutylxanthine co-treated with Dexamethasone]] which results in increased positive regulation of cell population proliferation, in Mesenchymal Stem Cells, Cell Line, Tumor (PMID 29288687)
- [licarin A affects the susceptibility to [INS protein co-treated with 1-Methyl-3-isobutylxanthine co-treated with Dexamethasone]] which results in increased positive regulation of mitochondrial DNA replication, in Mesenchymal Stem Cells, Cell Line, Tumor, Mitochondria (PMID 29288687)
- [licarin A affects the susceptibility to [INS protein co-treated with 1-Methyl-3-isobutylxanthine co-treated with Dexamethasone]] which results in increased positive regulation of organelle assembly, in Mesenchymal Stem Cells, Cell Line, Tumor, Mitochondria (PMID 29288687)
- licarin A inhibits the reaction [[INS protein co-treated with 1-Methyl-3-isobutylxanthine co-treated with Dexamethasone] results in increased positive regulation of sequestering of triglyceride], in Mesenchymal Stem Cells, Cell Line, Tumor (PMID 29288687)
